# Ethyl loflazepate (JP18/INN)
KEGG drug D01293
Also called: Meilax (TN)

Properties
Formula: C18H14ClFN2O3
Exact mass: 360.0677
Mol weight: 360.76

Efficacy
Antianxiety

Pathways of the targets
Neuroactive ligand-receptor interaction (hsa04080)
GABAergic synapse (hsa04727)

Metabolism
Enzyme: CYP3A4

Class
Neuropsychiatric agent
DG01567  GABA-A receptor agonist
DG01914  Anxiolytics, benzodiazepine derivatives
Metabolizing enzyme substrate
DG01633  CYP3A/CYP3A4 substrate
DG02913  CYP3A4 substrate

Classification
Anatomical Therapeutic Chemical (ATC) classification > N NERVOUS SYSTEM > N05 PSYCHOLEPTICS > N05B ANXIOLYTICS > N05BA Benzodiazepine derivatives > N05BA18 Ethyl loflazepate
Therapeutic category of drugs in Japan > 1  Agents affecting nervous system and sensory organs > 11  Agents affecting central nervous system > 112  Hypnotics and sedatives, anxiolytics > 1124  Benzodiazepins
Drug groups > Neuropsychiatric agent > DG01567  GABA-A receptor agonist
Drug groups > Neuropsychiatric agent > DG01914  Anxiolytics, benzodiazepine derivatives
Drug groups > Metabolizing enzyme substrate > DG01633  CYP3A/CYP3A4 substrate > DG02913  CYP3A4 substrate
Target-based classification of drugs > Ion channels > Ligand-gated ion channels > GABA (ionotropic) > GABR
Drugs listed in the Japanese Pharmacopoeia > Chemicals
Drug metabolizing enzymes and transporters [br08309.html] > Drug metabolizing enzymes
Narcotics and psychotropics in Japan [br08308.html] > Psychotropics by Cabinet order Article 3 (78 substances)

Comment
Benzodiazepine derivative
Therapeutic category: 1124
ATC code: N05BA18
Product: D01293<JP>

Cross-references
CAS: 29177-84-2
PubChem: 7848356
ChEBI: 31573
LigandBox: D01293
NIKKAJI: J21.650J
